Triacylglycerol (18:1(9Z)/18:1(11Z)/18:4(5Z,9Z,12Z,15Z)) (cpd30598) in ModelSEED biochemistry

Formed in:
- 1,2-Diacyl-sn-glycerol (1-(9Z)-octadecenoyl,2-(11Z)-octadecenoyl, 18:1(9Z)/18:1(11Z)) + coniferonyl-coa <=> CoA + Triacylglycerol (18:1(9Z)/18:1(11Z)/18:4(5Z,9Z,12Z,15Z)) (rxn34834)
Consumed in:
- H2O + Triacylglycerol (18:1(9Z)/18:1(11Z)/18:4(5Z,9Z,12Z,15Z)) <=> 1,2-Diacyl-sn-glycerol (1-(9Z)-octadecenoyl,2-(11Z)-octadecenoyl, 18:1(9Z)/18:1(11Z)) + coniferonic acid (18:4(5Z,9Z,12Z,15Z)) (rxn35128)